SynGO synapse annotation of Rpl14
Organism: Mus musculus
Type: Gene Ontology causal activity model
Rationale: 14/5/2018 Pim rule: NAS_CPLX_2 rationale: Polyribosomes are present in dendritic spines (PMID:12165474, electron microscopy). The ribosome is the central holoenzyme in the process of "translation (GO:0006412)". RL14 is a generally accepted constituent of the ribosome that together with other ribosomal subunits contributes to the intrinsic activity of the ribosomal complex.. No functions of RL14 are known independent from the ribosomal complex. Inference to term "translation (GO:0006412)" occurs_in "postsynapse (GO:0098794:)" is trivial. C_ref CC: PMID:12165474 (dendritic spine head) P_inf CC: SynGO ID #3142 P_inf CC additional: - Bayes et al.(2012), PMID:23071613, TableS1, prep:psd - Collins et al.(2006), PMID:16635246, consensus, prep:psd - Distler et al.(2014), PMID:25211037, Table S1, prep:synapse Complex membership: RL14 protein is a fixed member of the 60S ribosomal subunit complex. - Shown in crystal structure (PMID:28138070, see Fig.1, name: el14) - GO annotations to "structural constituent of ribosome (GO:0003735)" (ISO and IEA). Experimental description: "In-depth protein profiling of the postsynaptic density from mouse hippocampus using data-independent acquisition proteomics."
Gene products: Rpl14

Annotated activities:
1. activity of Rpl14 [author statement without traceable support: PMID 25211037]
   part of: translation at postsynapse [PMID 25211037]